Equation: xanthosine + S-adenosyl-L-methionine = 7-methylxanthosine + S-adenosyl-L-homocysteine
Left side:
- xanthosine: CHEBI:18107; formula C10H12N4O6, charge 0; SMILES O=c1[nH]c(=O)c2ncn([C@@H]3O[C@H](CO)[C@@H](O)[C@H]3O)c2[nH]1
- S-adenosyl-L-methionine [S-adenosyl-L-methionine zwitterion]: CHEBI:59789; formula C15H23N6O5S, charge 1; SMILES C[S+](CC[C@H]([NH3+])C(=O)[O-])C[C@H]1O[C@@H](n2cnc3c(N)ncnc32)[C@H](O)[C@@H]1O
Right side:
- 7-methylxanthosine: CHEBI:49310; formula C11H15N4O6, charge 1; SMILES C[n+]1cn([C@@H]2O[C@H](CO)[C@@H](O)[C@H]2O)c2[nH]c(=O)[nH]c(=O)c21
- S-adenosyl-L-homocysteine [S-adenosyl-L-homocysteine zwitterion]: CHEBI:57856; formula C14H20N6O5S, charge 0; SMILES Nc1ncnc2c1ncn2[C@@H]1O[C@H](CSCC[C@H]([NH3+])C(=O)[O-])[C@@H](O)[C@H]1O
Reaction SMILES (left to right): O=C1NC(=O)C2=C(N1)N([C@@H]1O[C@H](CO)[C@@H](O)[C@H]1O)C=N2.C[S+](CC[C@H]([NH3+])C(=O)[O-])C[C@H]1O[C@@H](N2C=NC3=C2N=CN=C3N)[C@H](O)[C@@H]1O>>C[N+]1=CN([C@@H]2O[C@H](CO)[C@@H](O)[C@H]2O)C2=C1C(=O)NC(=O)N2.NC1=NC=NC2=C1N=CN2[C@@H]1O[C@H](CSCC[C@H]([NH3+])C(=O)[O-])[C@@H](O)[C@H]1O
Status: approved, chemically balanced.

Enzymes curated in Swiss-Prot (3 proteins, 2 organisms):
- Coffea arabica (Arabian coffee): XMT2 (A0A096VHY7; physiological direction left-to-right; by similarity); XMT1 (Q9AVK0; physiological direction left-to-right; experimental; PMID:12746542, PMID:12860386)
- Coffea canephora (Robusta coffee): XMT1 (A4GE69; physiological direction left-to-right; experimental; PMID:17434991)

Literature: PMID:12860386, PMID:17434991, PMID:12746542, PMID:16333668

Enzyme classification: EC 2.1.1.158, 7-methylxanthosine synthase
Cross-references: MetaCyc RXN-7596; KEGG R07917
Rhea entry RHEA:15025.
